Operon: ydfZ
Species: Escherichia coli K-12 MG1655
Database: RegulonDB 14.5
Location: 1629215-1629418, forward strand
Promoter sequences: the transcription start is the capital letter

Genes in order:
1. ydfZ (b1541): putative selenoprotein YdfZ

Transcription units:
- ydfZ; activated by FNR. Weak evidence.
